all-trans-nonaprenyl pyrophosphate biosynthesis II

Organism: Arabidopsis thaliana
Source: AraCyc PMN 17

Reactions in order:
1. geranylgeranyl pyrophosphate + 5 isopentenyl pyrophosphate => all-trans-nonaprenyl pyrophosphate + 5 pyrophosphate (EC 2.5.1.85; RXN-11486)
   enzyme: geranylgeranyl-diphosphate all-trans-nonaprenyl diphosphate synthase, encoded by SPS1 (AT1G78510); located in endoplasmic reticulum; evidence: PMID 12437513, 15653808, 15784989. Note: The Arabidopsis thaliana SPS1 gene was shown to encode a protein with polyprenyl diphosphate synthase activity [PMID 12437513, 15653808]. This was assessed both by phenotypical complementation of the Schizosaccharomyces pombe mutant strain Δdps1 and Δdls1 [PMID 15653808] (note that the recombinant protein was a 45-aminoacid mitochondrial targeting signal from Ppt1, which is known to be located in the mitochondria) and the purification and assay of a recombinant form of the protein [PMID 12437513]. In the latter experiment, it was shown that the enzyme can use FPP or GGPP as substrate and catalyzes the formation of a variety of polyprenyl diphosphate products ranging from C25 (geranylgeranyl pyrophosphate) to C45 (all-trans-nonaprenyl diphosphate) (SPP) but the majority is released as SPP especially when GGPP is used as the substrate [PMID 12437513]. Further enzyme characterization demonstrated that GGPP is preferred as a substrate over FPP [PMID 12437513]. Arabidopsis thaliana possesses two isozymes that catalyze the same reaction. SPS2 supplies the precursor of the plastoquinone side-chain, while SPS1 contributes to the biosynthesis of the ubiquinone side-chain [PMID 15784989].
   enzyme: all-trans-nonaprenyl-diphosphate synthase [geranylgeranyl-diphosphate specific], encoded by AT1G36623
   enzyme: geranylgeranyl-diphosphate all-trans-nonaprenyl diphosphate synthase, encoded by SPS2 (AT1G17050); located in chloroplast; evidence: PMID 15653808, 12437513, 15784989. Note: The Arabidopsis thaliana SPS2 gene was shown to encode a protein with polyprenyl diphosphate synthase activity [PMID 15653808]. This was assessed by phenotypical complementation of the Schizosaccharomyces pombe mutant strains Δdps1 and Δdls1 [PMID 15653808] (note that the recombinant protein was a 45-aminoacid mitochondrial targeting signal from Ppt1, which is known to be located in the mitochondria) and the purification and assay of a recombinant form of the protein [PMID 12437513]. Arabidopsis thaliana possesses two isozymes that catalyze the same reaction. SPS2 supplies the precursor of the plastoquinone side-chain, while SPS1 contributes to the biosynthesis of the ubiquinone side-chain [PMID 15784989]. Characterization of the enzyme in vitro shows that SPS2 can use FPP or GGPP as substrates and catalyzes the formation of a variety of polyprenyl diphosphate products ranging from C25 (geranylgeranyl pyrophosphate) to C45 (all-trans-nonaprenyl diphosphate) (SPP) but the majority is released as SPP [PMID 15784989], especially when GGPP is used as the substrate. GGPP is the preferred substrate over FPP for SPS2 [PMID 15784989] and SPS1[PMID 12437513]
   enzyme: dimethylallyltranstransferase, encoded by GPPS (AT2G34630); evidence: PMID 11069698. Note: The Arabidopsis thaliana protein encoded by the GPPS gene was expressed in E. coli. Extracts of the bacteria recombinantly expressing the heterologous protein were shown to catalyze the condensation of DMAPP and IPP into GPP [PMID 11069698]. The protein fused to the reporter GFP was shown to localize in the chloroplasts of Arabidopsis leaves. The enzyme was not able to accept any other allylic diphosphate substrates (GPP, FPP, GGPP) for prenyl condensation [PMID 11069698].

Genes (4): SPS1, AT1G36623, SPS2, GPS1

Identifier: PWY-6520
Pathway class: All-trans Polyprenyl Diphosphate Biosynthesis
Linked pathways: all-trans-nonaprenyl diphosphate -> plastoquinol-9 biosynthesis I -> ubiquinol-9 biosynthesis (late decarboxylation); (2E,6E)-farnesyl pyrophosphate -> trans, trans-farnesyl pyrophosphate biosynthesis
References: PMID 12437513, 15024605, 15784989

Summary:
Supporting evidence for this pathway in Arabidopsis thaliana col: This pathway is on the list of Accept-If-Predicted Pathways (AIPP) generated for the COMET project, which includes pathways that are present widely throughout the plant kingdom. The AIPP list contains pathways that are automatically accepted if they are predicted for any plant species database. However, AIPP pathways are not automatically imported into databases if they are not predicted by the Pathologic program. Summary from MetaCyc: Isoprenoids are among the most diverse and widely distributed natural compounds. They include both essential products (sterols, quinones, prenylated proteins, chlorophylls) and secondary metabolites (plant terpenoids and hormones) [PMID 15024605]. In this pathway geranylgeranyl pyrophosphate and multiple units of isopentenyl pyrophosphate (IPP) undergo a series of polymerizations to form a polyisoprenoid chain of nine units, known as all-trans-nonaprenyl pyrophosphate or solanesyl diphosphate. In most organisms, the enzyme that adds the isoprenyl units to form all-trans-nonaprenyl pyrophosphate prefers geranyl pyrophosphate, as described in all-trans-nonaprenyl pyrophosphate biosynthesis I. However, the enzymes found in Arabidopsis thaliana were shown to prefer geranylgeranyl pyrophosphate [PMID 12437513]. Additional isoprenoid units are added to a maximal length that is determined by the specific synthase. Most organisms generate polyprenyl chains of predominantly one length. Once completed, the polyprenyl chain is incorporated into other molecules, such as quinones. However, the enzyme that attaches the polyprenyl chain to the quinone precursor molecule does not have a preference towards a particular length. Thus, the length of the polyprenyl chain in the mature quinone molecule is determined by the predominant polyprenyl diphosphate synthase enzyme of the organism. Quinones with nine isoprenyl units in the side chains are very common. They are the predominant form of plastoquinones, found in green plants and cyanobacteria, and are the major quinones in some large Gram-negative and Gram-positive genera, including the Pseudomonads and the Streptococci. Nine-isoprenyl quinones are also found in many animals, including the rat. Arabidopsis thaliana possesses two alleles of solanesyl diphosphate synthases - SPS2 supplies the precursor of the plastoquinone side-chain, while SPS1 contributes to the biosynthesis of the ubiquinone side-chain [PMID 15784989].
